Operon: sibB
Species: Escherichia coli K-12 MG1655
Database: RegulonDB 14.5
Location: 2153646-2153781, forward strand
Promoter sequences: the transcription start is the capital letter

Genes in order:
1. sibB (b4437): small RNA SibB

Transcription units:
- sibB, from promoter sibBp (sigma70), start 0 from sibB, sequence atcgcagactacaaagcctgcggattgacaatcttatcgtgaaggcatactttcaggagtGagggtagagcggggtttccc. Strong evidence, PMID 18710431.
